Biotin biosynthesis in Staphylococcus aureus (strain Mu3 / ATCC 700698)

Class: Cofactor biosynthesis

Sub-pathway: biotin from 7,8-diaminononanoate
Step 2 of 2: Biotin synthase, gene bioB (SAHV_2409), UniProt A7X669, EC 2.8.1.6
  (4R,5S)-dethiobiotin + (sulfur carrier)-SH + 2 reduced [2Fe-2S]-[ferredoxin] + 2 S-adenosyl-L-methionine = (sulfur carrier)-H + biotin + 2 5'-deoxyadenosine + 2 L-methionine + 2 oxidized [2Fe-2S]-[ferredoxin] [RHEA:22060]
  Cofactors: [4Fe-4S] cluster, [2Fe-2S] cluster
  Evidence for the pathway: by sequence model
